Organism: Hordeum vulgare (Barley)

Member: Dolichyl-diphosphooligosaccharide--protein glycosyltransferase subunit DAD1, gene DAD1, UniProt Q9SME9
  Location: Endoplasmic reticulum membrane; Multi-pass membrane protein
  Function: Subunit of the oligosaccharyl transferase (OST) complex that catalyzes the initial transfer of a defined glycan (Glc(3)Man(9)GlcNAc(2) in eukaryotes) from the lipid carrier dolichol-pyrophosphate to an asparagine residue within an Asn-Xaa-Ser/Thr consensus motif in nascent polypeptide chains, the first step in protein N-glycosylation. N-glycosylation occurs cotranslationally and the complex associates with the Sec61 complex at the channel-forming translocon complex that mediates protein translocation across the endoplasmic reticulum (ER). All subunits are required for a maximal enzyme activity.
Member: Dolichyl-diphosphooligosaccharide--protein glycosyltransferase subunit DAD2, gene DAD2, UniProt Q9SME8
  Location: Endoplasmic reticulum membrane; Multi-pass membrane protein
  Function: Subunit of the oligosaccharyl transferase (OST) complex that catalyzes the initial transfer of a defined glycan (Glc(3)Man(9)GlcNAc(2) in eukaryotes) from the lipid carrier dolichol-pyrophosphate to an asparagine residue within an Asn-Xaa-Ser/Thr consensus motif in nascent polypeptide chains, the first step in protein N-glycosylation. N-glycosylation occurs cotranslationally and the complex associates with the Sec61 complex at the channel-forming translocon complex that mediates protein translocation across the endoplasmic reticulum (ER). All subunits are required for a maximal enzyme activity.
Member: Probable UDP-N-acetylglucosamine--peptide N-acetylglucosaminyltransferase SPINDLY, gene SPY, UniProt O82422, EC 2.4.1.255
  L-seryl-[protein] + UDP-N-acetyl-alpha-D-glucosamine = 3-O-(N-acetyl-beta-D-glucosaminyl)-L-seryl-[protein] + UDP + H(+) [RHEA:48904]
  L-threonyl-[protein] + UDP-N-acetyl-alpha-D-glucosamine = 3-O-(N-acetyl-beta-D-glucosaminyl)-L-threonyl-[protein] + UDP + H(+) [RHEA:48908]
  Location: Nucleus

Pathway: protein glycosylation (protein modification) in Hordeum vulgare (Barley).
